Curated chemical-gene interactions, Comparative Toxicogenomics Database
Organism: Rattus norvegicus

The compound results in increased expression of mRNA:
- Il1b, Tnf (PMID 38522498)

Effects on cell and tissue processes:
- the compound results in decreased antioxidant activity, in Brain (PMID 38522498)
- the compound results in decreased learning or memory, in Brain (PMID 38522498)
- the compound results in increased membrane lipid catabolic process, in Brain (PMID 38522498)

Compound: Metal-Organic Frameworks (MeSH D000073396)
